Relations of Homo sapiens CPLANE1 in Comparative Toxicogenomics Database, through Pathway Commons
This database curates links between chemicals and genes. Its gene-to-gene pairs are inferred by rule, often only because both genes are linked to the same chemical, so the cited papers may not show a direct effect.

CPLANE1 has its state changed by AQP7 [PMID 11972053, 32406909]; AQP9 [PMID 11972053, 19341753, 32406909]; AS3MT [PMID 28537708, 32406909]; CTSL [PMID 23968587, 32406909]; GSTO1 [PMID 16930657, 32406909]; PNP [PMID 12928150, 19248796, 32406909]; SLCO1B1 [PMID 16479312, 32406909].
CPLANE1 is affected by (-)-epigallocatechin 3-gallate [PMID 22079256]; 2-palmitoylglycerol [PMID 37199045]; acrolein [PMID 32699268]; acrylamide [PMID 32763439]; all-trans-retinoic acid [PMID 33167477]; alpha-pinene [PMID 32699268]; arsenite(3-) [PMID 32406909]; benzo[a]pyrene [PMID 27901495]; butanal [PMID 26079696]; cadmium atom [PMID 35301059]; doxorubicin [PMID 29803840]; glycidyl methacrylate [PMID 36641056]; methyl methanesulfonate [PMID 23649840]; methylmercury chloride [PMID 28001369]; nickel atom [PMID 25583101]; ozone [PMID 32699268]; paracetamol [PMID 22230336, 33387578]; potassium chromate [PMID 22079256]; sulforaphane [PMID 31838189]; valproic acid [PMID 23179753, 27188386, 28001369]; volatile organic compound [PMID 32699268].
CPLANE1 is in a complex with G3BP1.